Relations of Homo sapiens MIR539 in Comparative Toxicogenomics Database, through Pathway Commons

MIR539 is affected by 2,3,7,8-tetrachlorodibenzodioxine [PMID 30096437]; rifampicin [PMID 24552687].